2,5-dihydroxybenzoic acid
Homo sapiens, Comparative Toxicogenomics Database, MeSH C010925

2,5-dihydroxybenzoic acid results in decreased activity of protein mutant form:
- G6PD (PMID 5432368)

2,5-dihydroxybenzoic acid results in increased activity of protein:
- SULT1A1 (PMID 16308312)

Interactions in context:
- 2,5-dihydroxybenzoic acid inhibits the reaction [APP protein modified form binds to APP protein modified form] (PMID 22129351)
- Gallic Acid inhibits the reaction [2,5-dihydroxybenzoic acid inhibits the reaction [APP protein modified form binds to APP protein modified form]] (PMID 22129351)

Effects on cell and tissue processes:
- [triphenylphosphine binds to n-decyl alcohol binds to 2,5-dihydroxybenzoic acid] which results in increased aerobic respiration, in Mammary Glands, Human, Cell Line, Tumor (PMID 27554043)
- [triphenylphosphine binds to n-decyl alcohol binds to 2,5-dihydroxybenzoic acid] which results in increased positive regulation of apoptotic process, in Mammary Glands, Human, Cell Line, Tumor (PMID 27554043)
- dorsomorphin promotes the reaction [[triphenylphosphine binds to n-decyl alcohol binds to 2,5-dihydroxybenzoic acid] which results in decreased positive regulation of ATP biosynthetic process], in Mammary Glands, Human, Cell Line, Tumor (PMID 27554043)
- P(1),P(5)-di(adenosine-5'-)pentaphosphate promotes the reaction [[triphenylphosphine binds to n-decyl alcohol binds to 2,5-dihydroxybenzoic acid] which results in decreased positive regulation of ATP biosynthetic process], in Mammary Glands, Human, Cell Line, Tumor (PMID 27554043)
- [triphenylphosphine binds to n-decyl alcohol binds to 2,5-dihydroxybenzoic acid] which results in decreased positive regulation of ATP biosynthetic process, in Mammary Glands, Human, Cell Line, Tumor (PMID 27554043)
- [triphenylphosphine binds to n-decyl alcohol binds to 2,5-dihydroxybenzoic acid] which results in decreased positive regulation of cell migration, in Mammary Glands, Human, Cell Line, Tumor (PMID 27554043)
- [triphenylphosphine binds to n-decyl alcohol binds to 2,5-dihydroxybenzoic acid] which results in decreased positive regulation of mitochondrial membrane potential, in Mammary Glands, Human, Cell Line, Tumor (PMID 27554043)
- [triphenylphosphine binds to n-decyl alcohol binds to 2,5-dihydroxybenzoic acid] which results in increased positive regulation of reactive oxygen species biosynthetic process, in Mammary Glands, Human, Cell Line, Tumor (PMID 27554043)
